Dimethylallyl diphosphate biosynthesis in Wolbachia sp. subsp. Brugia malayi (strain TRS)

Class: Isoprenoid biosynthesis

Sub-pathway: dimethylallyl diphosphate from (2E)-4-hydroxy-3-methylbutenyl diphosphate
Step 1 of 1: 4-hydroxy-3-methylbut-2-enyl diphosphate reductase, gene ispH (Wbm0046), UniProt Q5GTN6, EC 1.17.7.4
  isopentenyl diphosphate + 2 oxidized [2Fe-2S]-[ferredoxin] + H2O = (2E)-4-hydroxy-3-methylbut-2-enyl diphosphate + 2 reduced [2Fe-2S]-[ferredoxin] + 2 H(+) [RHEA:24488]
  dimethylallyl diphosphate + 2 oxidized [2Fe-2S]-[ferredoxin] + H2O = (2E)-4-hydroxy-3-methylbut-2-enyl diphosphate + 2 reduced [2Fe-2S]-[ferredoxin] + 2 H(+) [RHEA:24825]
  Cofactors: [4Fe-4S] cluster
  Function: Catalyzes the conversion of 1-hydroxy-2-methyl-2-(E)-butenyl 4-diphosphate (HMBPP) into a mixture of isopentenyl diphosphate (IPP) and dimethylallyl diphosphate (DMAPP). Acts in the terminal step of the DOXP/MEP pathway for isoprenoid precursor biosynthesis.
  Evidence for the pathway: by sequence model
